EC 1.1.1.1: alcohol dehydrogenase (BRENDA) (part 2 of 39)

Protein (continued):
- further papers [Bergman 2008, Pal 2009, Miyawaki 2008, Cea 2009, Barzegar 2009, Jelski 2009, Carvalho 2009, Haseba 2008, Muralidharan 1986, Kawano 2011, Ostberg 2013, Orywal 2011, Giersberg 2012, Pennacchio 2013b, Hirakawa 2005, Alsafadi 2014, Extance 2013, Blombach 2011, De Bolle 1997, Baek 2015, Grimaldi 2016, Willies 2010, Kondo 2012, Xiao 2016, Pennacchio 2010b]
- further papers [Kaya 2013, Chi 2016, Spickermann 2014, Malver 2014, Moosavi-Movahedi 2013, Jadhav 2015, Tsuji 2016a, Laadan 2014, Cheng 2013, Wang 2017, Tsuji 2016b, Abdallah 2018, Campbell 2010, Zhu 2009, Solanki 2017, Aquino Neto 2011, Enugala 2020, Shah 2018, Ashraf 2017b]
- 2 soluble isozymes; Acetobacter pasteurianus, Acetobacter pasteurianus SKU1108 [Chinnawirotpisan 2003]
- 3 isoenzymes; Triticum turgidum, Hordeum vulgare [Langston 1980, Mayne 1985]
- 3 major isoenzymes: TT-ADH, AA-ADH and BB-ADH; Mesocricetus auratus [Keung 1996]
- 3 non-allelic alcohol dehydrogenase isoenzymes; Zea mays [Lai 1982]
- 4 isoenzymes; Glycine max [Tihanyi 1989]
- ADH I and ADH II; Zymomonas mobilis [Kinoshita 1985]
- ADHIndianapolis form 1 and 2 and 3; Homo sapiens [Bosron 1980]
- ATCC 27502; Thermomicrobium roseum [Yoon 2002]
- ATCC 29191; Zymomonas mobilis [Kalnenieks 2005]
- DSM44514; Rhodococcus ruber, Rhodococcus ruber 219 [Giersberg 2012]
- FGSC2489; Neurospora crassa FGSC2489 [Park 2007]
- KNK10702; Devosia riboflavina, Devosia riboflavina KNK10702 [Kizaki 2008]
- KU 1309; Brevibacterium sp., Brevibacterium sp. KU 1309 [Hirano 2005]
- N-16; Candida sp. (in: Saccharomycetales), Candida sp. (in: Saccharomycetales) N-16 [Yabe 1992]
- PaADH; Pseudomonas aeruginosa, Pseudomonas aeruginosa PaADH [Levin 2004]
- SS isoenzyme; Equus caballus [Pietruszko 1982, Ryzewski 1980, Ryzewski 1977]
- alcohol dehydrogenase 2; Entamoeba histolytica, Entamoeba histolytica HM1:1MSS [Espinosa 2004]
- alcohol dehydrogenase 2, 2 allelic forms; Homo sapiens [Stroemberg 2002]
- alcohol dehydrogenase IV; Saccharomyces cerevisiae [Drewke 1988]
- alleloenzymes AdhS and AdhF; Drosophila melanogaster [Winberg 1994]
- alleloenzymes Adhf and Adhus; Drosophila melanogaster [Retzios 1981]
- anodic enzyme form; Homo sapiens [Bosron 1977]
- cationic pyrazole-sensitive isoenzyme, anodic pyrazole-sensitive isoenzyme and cathionic pyrazole-in sensitive isoenzyme; Macaca mulatta [Dafeldecker 1981b]
- chi-ADH; anodic enzyme form; Homo sapiens [Pares 1981]
- class I enzyme, several isozymes; Homo sapiens [Gibbons 2004]
- class I isoenzymes: alpha,gamma2, gamma2gamma2, alpha,gamma1, alpha,beta1, beta1,gamma2, gamma1,gamma1, beta1,gamma1, beta1,beta1; Homo sapiens [Wagner 1983]
- class II isoenzyme: pi-ADH; Homo sapiens [Ditlow 1984]
- class III isoenzyme; Homo sapiens [Dafeldecker 1986]
- class IV alcohol dehydrogenase; Homo sapiens [Chou 2002]
- class IV enzyme, sigma-ADH; Homo sapiens [Kedishvili 1995]
- enzyme form ADH-I and ADH-II; Zymomonas mobilis [Wills 1981]
- gene adh3; Oenococcus oeni, Oenococcus oeni DSM 20252 [Elleuche 2013]
- gene chy1186; Carboxydothermus hydrogenoformans, Carboxydothermus hydrogenoformans Z-2901 / DSM 6008 [Zhou 2013]
- isoenzyme 1, 2, 3 and 4; Rattus norvegicus [Mezey 1983]
- isoenzyme A2, B2 and C2; Mus musculus [Algar 1983]
- isoenzyme I, II and III; Saccharomyces cerevisiae [Ganzhorn 1987]
- isoenzyme alpha,alpha, beta1,beta1, gamma1,gamma1 and gamma2,gamma2; Homo sapiens [Bosron 1983]
- isoenzyme chi-ADH; class III isoenzyme; Homo sapiens [Wagner 1984]
- isoenzyme pi; Homo sapiens [Bosron 1979]
- isoenzymes EE, ES, and SS; Equus caballus [Dworschack 1977]
- isoenzymes beta1,beta1, beta2,beta2 and beta3,beta3; Homo sapiens [Burnell 1989]
- isoenzymes: beta2beta2, beta2beta1, alphabeta2 and beta2gamma1; Homo sapiens [Yin 1984]
- isozyme 1C*2 (gamma2gamma2); Homo sapiens [Plapp 2003]
- isozyme YADH-1, YADH-2, and YADH-3; Saccharomyces cerevisiae [Leskovac 2002]
- isozymes ADH1 and ADH4; Mus musculus [Martras 2004b]
- isozymes ADH1B1, ADH1B2, and ADH4; Homo sapiens [Martras 2004b]
- japonica. ADH-1, ADH-2, ADH-3 and ADH-An; Coturnix coturnix [Nussrallah 1989]
- mue-alcolhol dehydrogenase; Homo sapiens [Yin 1990]
- pyrazole-insensitive isoenzyme and pyrazole-sensitive isoenzyme; Saimiri sciureus [Dafeldecker 1981a]
- recombinantly produced in Escherichia coli; Thermus sp. [Hoellrigl 2007]
- strain DSM 1617; Saccharolobus solfataricus [Cannio 1996, Raia 2001]
- strain DSM 50106, stereoselective enzyme; Pseudomonas fluorescens [Hildebrandt 2002]
- strain DSM1617; Saccharolobus solfataricus, Saccharolobus solfataricus DSM 1617 [Raia 1996]
- strain DSM44541; Rhodococcus ruber, Rhodococcus ruber DSM 44541 [Kosjek 2004]
- var. Cantalupensis; Cucumis melo [Manriquez 2006]
- wild-type enzyme Adh1-1S and mutant enzyme Adh1-1S1108; Zea mays [Osterman 1993]
- A0A060TBM3; Blastobotrys adeninivorans [Kasprzak 2016]
- A0A075B5H4; Sphingomonas sp. A1 [Beer 2018]
- A0A0U5FNC1; Acetobacter senegalensis [Shah 2018]
- A0A1D3TV27; Anaerobium acetethylicum [Patil 2017]
- A0A380WRS7; Aminobacter aminovorans [Shah 2018]
- A0A3T0KHC6; Komagataeibacter xylinus [Shah 2018]
- Adh (B8QU18); Euglena gracilis, Euglena gracilis Z [Palma-Gutierrez 2008]
- adh (F9VMI9); Sulfurisphaera tokodaii [Yanai 2009]
- adh (P39462); Saccharolobus solfataricus, Saccharolobus solfataricus P2 [Esposito 2003a, Esposito 2003b, Esposito 2002, Pennacchio 2009, Esposito 1998, Giordano 2003, Giordano 2004, Friest 2010]
- adh (P50381); Sulfolobus sp., Sulfolobus sp. RC3 [Cannio 1996]
- ADH (Q1G151); Bombyx mori [Wang 2011]
- adh (Q8GIX7); Moraxella sp., Moraxella sp. TAE123 [Nagel 2013]
- adh (Q96XE0); Sulfurisphaera tokodaii, Sulfurisphaera tokodaii DSM 16993 [Kontani 2014]
- adh (Q9Y9P9); Aeropyrum pernix, Aeropyrum pernix DSM 11879, Aeropyrum pernix ATCC 700893 / DSM 11879 / JCM 9820 / NBRC 100138 / K1 [Guy 2003a, Guy 2003b, Hirakawa 2004]
- adh-1 (Q9P6C8) (FGSC2489); Neurospora crassa DSM 1257 [Park 2007]
- adh-1 (Q9P6C8) (FGSC2489; adh-1 (Q9P6C8): FGSC2489); Neurospora crassa [Park 2007]
- ADH1 (A0A1D8PP43); Candida albicans [Kwak 2014]
- adh1 (A4IP64) (cf. EC 1.1.1.6 and EC 1.1.1.192); Geobacillus thermodenitrificans, Geobacillus thermodenitrificans NG80-2 [Liu 2009]
- adh1 (D4GSN2); Haloferax volcanii, Haloferax volcanii DSM 3757 [Timpson 2012]
- ADH1 (G3FFC9), ADH3 (V9SCJ1), ADH2 (V9SDP6), ADH4 (V9SFA1); Kluyveromyces marxianus, Kluyveromyces marxianus GX-UN120 [Liang 2014]
- ADH1 (P00330); Saccharomyces cerevisiae, Saccharomyces cerevisiae ATCC 204508 [Laadan 2008, Barzegar 2009, Devi 2009, Kamenskikh 2018]
- ADH1 (P06525); Arabidopsis thaliana [Dumont 2018]
- ADH1 (P86883); Columba livia [Cederlund 2011]
- adh1 (Q76HN6) (probable alcohol dehydrogenase); Pseudomonas putida, Pseudomonas putida S-5 [Tasaki 2006]
- ADH1_1 (B6UQD0); Saccharomyces pastorianus, Saccharomyces pastorianus Y379-50 [Pal 2009]
- ADH1_1 (B6UQD0) (Saccharomyces cerevisiae x Saccharomyces eubayanus); Saccharomyces pastorianus [Guntupalli 2021]
- ADH1C (P00326), ADH4 (P08319); Homo sapiens [Kollock 2008]

References:
[Dafeldecker 1986] Dafeldecker, W.P.; Vallee, B.L. Organ-specific human alcohol dehydrogenase: isolation and characterization of isozymes from testis (1986), Biochem. Biophys. Res. Commun., 134, 1056-1063.
[Wagner 1983] Wagner, F.W.; Burger, A.R.; Vallee, B.L. Kinetic properties of human liver alcohol dehydrogenase: oxidation of alcohols by class I isoenzymes (1983), Biochemistry, 22, 1857-1863.
[Ditlow 1984] Ditlow, C.C.; Holmquist, B.; Morelock, M.M.; Vallee, B.L. Physical and enzymatic properties of a class II alcohol dehydrogenase isozyme of human liver: pi-ADH (1984), Biochemistry, 23, 6363-6368.
[Yin 1984] Yin, S.J.; Bosron, W.F.; Magnes, L.J.; Li, T.K. Human liver alcohol dehydrogenase: purification and kinetic characterization of the beta 2 beta 2, beta 2 beta 1, alpha beta 2, and beta 2 gamma 1 Oriental isoenzymes (1984), Biochemistry, 23, 5847-5853.
[Wagner 1984] Wagner, F.W.; Pares, X.; Holmquist, B.; Vallee, B.L. Physical and enzymatic properties of a class III isozyme of human liver alcohol dehydrogenase: chi-ADH (1984), Biochemistry, 23, 2193-2199.
[Bosron 1983] Bosron, W.F.; Magnes, L.J.; Li, T.K. Kinetic and electrophoretic properties of native and recombined isoenzymes of human liver alcohol dehydrogenase (1983), Biochemistry, 22, 1852-1857.
[Bosron 1977] Bosron, W.F.; Li, T.K. Isolation and characterization of an anodic form of human liver alcohol dehydrogenase (1977), Biochem. Biophys. Res. Commun., 74, 85-91.
[Burnell 1989] Burnell, J.C.; Li, T.K.; Bosron, W.F. Purification and steady-state kinetic characterization of human liver beta 3 beta 3 alcohol dehydrogenase (1989), Biochemistry, 28, 6810-6815.
[Pares 1981] Pares, X.; Vallee, B.L. New human liver alcohol dehydrogenase forms with unique kinetic characteristics (1981), Biochem. Biophys. Res. Commun., 98, 122-130.
[Bosron 1980] Bosron, W.F.; Li, T.K.; Vallee, B.L. New molecular forms of human liver alcohol dehydrogenase: isolation and characterization of ADHIndianapolis (1980), Proc. Natl. Acad. Sci. USA, 77, 5784-5788.
[Bosron 1979] Bosron, W.F.; Li, T.K.; Dafeldecker, W.P.; Vallee, B.L. Human liver pig-alcohol dehydrogenase: kinetic and molecular properties (1979), Biochemistry, 18, 1101-1105.
[Dafeldecker 1981a] Dafeldecker, W.P.; Pares, X.; Vallee, B.L.; Bosron, W.F.; Li, T.K. Simian liver alcohol dehydrogenase: isolation and characterization of isoenzymes from Saimiri sciureus (1981), Biochemistry, 20, 856-861.
[Dafeldecker 1981b] Dafeldecker, W.P.; Meadow, P.E.; Pares, X.; Vallee, B.L. Simian liver alcohol dehydrogenase: isolation and characterization of isoenzymes from Macaca mulatta (1981), Biochemistry, 20, 6729-6734.
[Pietruszko 1982] Pietruszko, R. Alcohol dehydrogenase from horse liver, steroid-active SS isoenzyme (1982), Methods Enzymol., 89, 429-435.
[Dworschack 1977] Dworschack, R.T.; Plapp, B.V. Kinetics of native and activated isozymes of horse liver alcohol dehydrogenase (1977), Biochemistry, 16, 111-116.
[Ryzewski 1980] Ryzewski, C.N.; Pietruszko, R. Kinetic mechanism of horse liver alcohol dehydrogenase SS (1980), Biochemistry, 19, 4843-4848.
[Ryzewski 1977] Ryzewski, C.N.; Pietruszko, R. Horse liver alcohol dehydrogenase SS: purification and characterization of the homogenous isoenzyme (1977), Arch. Biochem. Biophys., 183, 73-82.
[Winberg 1994] Winberg, J.O.; McKinley-McKee, J.S. Drosophila melanogaster alcohol dehydrogenase: product-inhibition studies (1994), Biochem. J., 301, 901-909.
[Algar 1983] Algar, E.M.; Seeley, T.L.; Holmes, R.S. Purification and molecular properties of mouse alcohol dehydrogenase isozymes (1983), Eur. J. Biochem., 137, 139-147.
[Mezey 1983] Mezey, E.; Potter, J.J. Separation and partial characterization of multiple forms of rat liver alcohol dehydrogenase (1983), Arch. Biochem. Biophys., 225, 787-794.
[Kedishvili 1995] Kedishvili, N.Y.; Bosron, W.F.; Stone, C.L.; Hurley, T.D.; Peggs, C.F.; Thomasson, H.R.; Popov, K.M.; Carr, L.G.; Edenberg, H.J.; Li, T.K. Expression and kinetic characterization of recombinant human stomach alcohol dehydrogenase. Active-site amino acid sequence explains substrate specificity copared with liver isozymes (1995), J. Biol. Chem., 270, 3625-3630.
[Retzios 1981] Retzios, A.; Thatcher, D.R. Characterization of the Adhf and Adhus alleloenzymes of Drosophila melanogaster (fruitfly) alcohol dehydrogenase (1981), Biochem. Soc. Trans., 9, 298-299.
[Nussrallah 1989] Nussrallah, B.A.; Dam, R.; Wagner, F.W. Characterization of Coturnix quail liver alcohol dehydrogenase enzymes (1989), Biochemistry, 28, 6245-6251.
[Wills 1981] Wills, C.; Kratofil, P.; Londo, D.; Martin, T. Characterization of the two alcohol dehydrogenases of Zymomonas mobilis (1981), Arch. Biochem. Biophys., 210, 775-785.
[Kinoshita 1985] Kinoshita, S.; Kakizono, T.; Kadota, K.; Das, K.; Taguchi, H. Purification of two alcohol dehydrogenases from Zymomonas mobilis and their properties (1985), Appl. Microbiol. Biotechnol., 22, 249-254.
[Tihanyi 1989] Tihanyi, K.; Talbot, B.; Brzezinski, R.; Thirion, J.P. Purification and characterization of alcohol dehydrogenase from soybean (1989), Phytochemistry, 28, 1335-1338.
[Lai 1982] Lai, Y.K.; Chandlee, J.M.; Scandalios, J.G. Purification and characterization of three non-allelic alcohol dehydrogenase isoenzymes in maize (1982), Biochim. Biophys. Acta, 706, 9-18.
[Langston 1980] Langston, P.J.; Pace, C.N.; Hart, G.E. Wheat alcohol dehydrogenase iszymes. Purification, characterization, and gene expression (1980), Plant Physiol., 65, 518-522.
[Mayne 1985] Mayne, M.G.; Lea, P.J. Properties of three sets of isoenzymes of alcohol dehydrogenase isolated from barley (Hordeum vulgare) (1985), Phytochemistry, 24, 1433-1438.
[Yabe 1992] Yabe, M.; Shitara, K.; Kawashima, J.; Shinoyama, H.; Ando, A.; Fujii, T. Purification and properties of an alcohol dehydrogenase isozyme from a methanol-using yeast, Candida sp. N-16 (1992), Biosci. Biotechnol. Biochem., 56, 338-339.
[Drewke 1988] Drewke, C.; Ciriacy, M. Overexpression, purification and properties of alcohol dehydrogenase IV from Saccharomyces cerevisiae (1988), Biochim. Biophys. Acta, 950, 54-60.
[Ganzhorn 1987] Ganzhorn, A.J.; Green, D.W.; Hershey, A.D.; Gould, R.M.; Plapp, B.V. Kinetic characterization of yeast alcohol dehydrogenases. Amino acid residue 294 and substrate specificity (1987), J. Biol. Chem., 262, 3754-3761.
[Keung 1996] Keung, W.M. Isolation and characterization of three alcohol dehydrogenase isozymes from Syrian golden hamster (1996), Alcohol. Clin. Exp. Res., 20, 213-220.
[Yin 1990] Yin, S.J.; Wang, M.F.; Liao, C.S.; Chen, C.M.; Wu, C.W. Identification of a human stomach alcohol dehydrogenase with distinctive kinetic properties (1990), Biochem. Int., 22, 829-835.
[Osterman 1993] Osterman, J.C.; Chiang, Y.; Markwell, J. Characterization of mutation-induced changes in the maize (Zea mays L.) ADH1-1S1108 alcohol dehydrogenase (1993), Biochem. Genet., 31, 497-506.
[Hildebrandt 2002] Hildebrandt, P.; Musidlowska, A.; Bornscheuer, U.T.; Altenbuchner, J. Cloning, functional expression and biochemical characterization of a stereoselective alcohol dehydrogenase from Pseudomonas fluorescens DSM50106 (2002), Appl. Microbiol. Biotechnol., 59, 483-487.
[Esposito 2003a] Esposito, L.; Bruno, I.; Sica, F.; Raia, C.A.; Giordano, A.; Rossi, M.; Mazzarella, L.; Zagari, A. Crystal structure of a ternary complex of the alcohol dehydrogenase from Sulfolobus solfataricus (2003), Biochemistry, 42, 14397-14407.
[Gibbons 2004] Gibbons, B.J.; Hurley, T.D. Structure of three class I human alcohol dehydrogenases complexed with isoenzyme specific formamide inhibitors (2004), Biochemistry, 43, 12555-12562.
[Chinnawirotpisan 2003] Chinnawirotpisan, P.; Matsushita, K.; Toyama, H.; Adachi, O.; Limtong, S.; Theeragool, G. Purification and characterization of two NAD-dependent alcohol dehydrogenases (ADHs) induced in the quinoprotein ADH-deficient mutant of Acetobacter pasteurianus SKU1108 (2003), Biosci. Biotechnol. Biochem., 67, 958-965.
[Kosjek 2004] Kosjek, B.; Stampfer, W.; Pogorevc, M.; Goessler, W.; Faber, K.; Kroutil, W. Purification and characterization of a chemotolerant alcohol dehydrogenase applicable to coupled redox reactions (2004), Biotechnol. Bioeng., 86, 55-62.
[Stroemberg 2002] Stroemberg, P.; Svensson, S.; Hedberg, J.J.; Nordling, E.; Hoog, J.O. Identification and characterisation of two allelic forms of human alcohol dehydrogenase 2 (2002), Cell. Mol. Life Sci., 59, 552-559.
[Plapp 2003] Plapp, B.V.; Berst, K.B. Specificity of human alcohol dehydrogenase 1C*2 (gamma2gamma2) for steroids and simulation of the uncompetitive inhibition of ethanol metabolism (2003), Chem. Biol. Interact., 143-144, 183-193.
[Yoon 2002] Yoon, S.Y.; Noh, H.S.; Kim, E.H.; Kong, K.H. The highly stable alcohol dehydrogenase of Thermomicrobium roseum: purification and molecular characterization (2002), Comp. Biochem. Physiol. B, 132, 415-422.
[Martras 2004b] Martras, S.; Alvarez, R.; Martinez, S.E.; Torres, D.; Gallego, O.; Duester, G.; Farres, J.; de Lera, A.R.; Pares, X. The specificity of alcohol dehydrogenase with cis-retinoids. Activity with 11-cis-retinol and localization in retina (2004), Eur. J. Biochem., 271, 1660-1670.
[Leskovac 2002] Leskovac, V.; Trivic, S.; Pericin, D. The three zinc-containing alcohol dehydrogenases from bakers' yeast, Saccharomyces cerevisiae (2002), FEMS Yeast Res., 2, 481-494.
[Espinosa 2004] Espinosa, A.; Clark, D.; Stanley, S.L., Jr. Entamoeba histolytica alcohol dehydrogenase 2 (EhADH2) as a target for anti-amoebic agents (2004), J. Antimicrob. Chemother., 54, 56-59.
[Chou 2002] Chou, C.F.; Lai, C.L.; Chang, Y.C.; Duester, G.; Yin, S.J. Kinetic mechanism of human class IV alcohol dehydrogenase functioning as retinol dehydrogenase (2002), J. Biol. Chem., 277, 25209-25216.
[Guy 2003a] Guy, J.E.; Isupov, M.N.; Littlechild, J.A. The structure of an alcohol dehydrogenase from the hyperthermophilic archaeon Aeropyrum pernix (2003), J. Mol. Biol., 331, 1041-1051.
[Levin 2004] Levin, I.; Meiri, G.; Peretz, M.; Burstein, Y.; Frolow, F. The ternary complex of Pseudomonas aeruginosa alcohol dehydrogenase with NADH and ethylene glycol (2004), Protein Sci., 13, 1547-1556.
[Kalnenieks 2005] Kalnenieks, U.; Galinina, N.; Toma, M.M. Physiological regulation of the properties of alcohol dehydrogenase II (ADH II) of Zymomonas mobilis: NADH renders ADH II resistant to cyanide and aeration (2005), Arch. Microbiol., 183, 450-455.
[Hirano 2005] Hirano, J.; Miyamoto, K.; Ohta, H. Purification and characterization of the alcohol dehydrogenase with a broad substrate specificity originated from 2-phenylethanol-assimilating Brevibacterium sp. KU 1309 (2005), J. Biosci. Bioeng., 100, 318-322.
[Manriquez 2006] Manriquez, D.; El-Sharkawy, I.; Flores, F.B.; El-Yahyaoui, F.; Regad, F.; Bouzayen, M.; Latche, A.; Pech, J.C. Two highly divergent alcohol dehydrogenases of melon exhibit fruit ripening-specific expression and distinct biochemical characteristics (2006), Plant Mol. Biol., 61, 675-685.
[Raia 1996] Raia, C.A.; Caruso, C.; Marino, M.; Vespa, N.; Rossi, M. Activation of Sulfolobus solfataricus alcohol dehydrogenase by modification of cysteine residue 38 with iodoacetic acid (1996), Biochemistry, 35, 638-647.
[Tasaki 2006] Tasaki, Y.; Yoshikawa, H.; Tamura, H. Isolation and characterization of an alcohol dehydrogenase gene from the octylphenol polyethoxylate degrader Pseudomonas putida S-5 (2006), Biosci. Biotechnol. Biochem., 70, 1855-1863.
[Esposito 2003b] Esposito, L.; Bruno, I.; Sica, F.; Raia, C.A.; Giordano, A.; Rossi, M.; Mazzarella, L.; Zagari, A. Structural study of a single-point mutant of Sulfolobus solfataricus alcohol dehydrogenase with enhanced activity. (2003), FEBS Lett., 539, 14-18.
[Cannio 1996] Cannio, R.; Fiorentino, G.; Carpinelli, P.; Rossi, M.; Bartolucci, S. Cloning and overexpression in Escherichia coli of the genes encoding NAD-dependent alcohol dehydrogenase from two Sulfolobus species (1996), J. Bacteriol., 178, 301-305.
[Esposito 2002] Esposito, L.; Sica, F.; Raia, C.A.; Giordano, A.; Rossi, M.; Mazzarella, L.; Zagari, A. Crystal structure of the alcohol dehydrogenase from the hyperthermophilic archaeon Sulfolobus solfataricus at 1.85 A resolution (2002), J. Mol. Biol., 318, 463-477.
[Raia 2001] Raia, C.A.; Giordano, A.; Rossi, M. Alcohol dehydrogenase from Sulfolobus solfataricus (2001), Methods Enzymol., 331, 176-195.
[Hoellrigl 2007] Hoellrigl, V.; Otto, K.; Schmid, A. Electroenzymatic asymmetric reduction of rac-3-methylcyclohexanone to (1S,3S)-3-methylcyclohexanol in organic/aqueous media catalyzed by a thermophilic alcohol dehydrogenase (2007), Adv. Synth. Catal., 349, 1337-1340.
[Park 2007] Park, Y.C.; San, K.Y.; Bennett, G.N. Characterization of alcohol dehydrogenase 1 and 3 from Neurospora crassa FGSC2489 (2007), Appl. Microbiol. Biotechnol., 76, 349-356.
[Kizaki 2008] Kizaki, N.; Yasohara, Y.; Nagashima, N.; Hasegawa, J. Characterization of novel alcohol dehydrogenase of Devosia riboflavina involved in stereoselective reduction of 3-pyrrolidinone derivatives (2008), J. Mol. Catal. B, 51, 73-80.
[Laadan 2008] Laadan, B.; Almeida, J.R.; Radstroem, P.; Hahn-Haegerdal, B.; Gorwa-Grauslund, M. Identification of an NADH-dependent 5-hydroxymethylfurfural-reducing alcohol dehydrogenase in Saccharomyces cerevisiae (2008), Yeast, 25, 191-198.
[Bergman 2008] Bergman, T.; Zhang, K.; Palmberg, C.; Joernvall, H.; Auld, D.S. Zinc binding to peptide analogs of the structural zinc site in alcohol dehydrogenase: implications for an entatic state (2008), Cell. Mol. Life Sci., 65, 4019-4027.
[Pal 2009] Pal, S.; Park, D.H.; Plapp, B.V. Activity of yeast alcohol dehydrogenases on benzyl alcohols and benzaldehydes: characterization of ADH1 from Saccharomyces carlsbergensis and transition state analysis (2009), Chem. Biol. Interact., 178, 16-23.
[Miyawaki 2008] Miyawaki, O.; Ma, G.; Horie, T.; Hibi, A.; Ishikawa, T.; Kimura, S. Thermodynamic, kinetic, and operational stabilities of yeast alcohol dehydrogenase in sugar and compatible osmolyte solutions (2008), Enzyme Microb. Technol., 43, 495-499.
[Cea 2009] Cea, G.; Wilson, L.; Bolivar, J.; Markovits, A.; Illanes, A. Effect of chain length on the activity of free and immobilized alcohol dehydrogenase towards aliphatic alcohols (2009), Enzyme Microb. Technol., 44, 135-138.
[Barzegar 2009] Barzegar, A.; Moosavi-Movahedi, A.; Pedersen, J.; Miroliaei, M. Comparative thermostability of mesophilic and thermophilic alcohol dehydrogenases: Stability-determining roles of proline residues and loop conformations (2009), Enzyme Microb. Technol., 45, 73-79.
[Jelski 2009] Jelski, W.; Orywal, K.; Panek, B.; Gacko, M.; Mroczko, B.; Szmitkowski, M. The activity of class I, II, III and IV of alcohol dehydrogenase (ADH) isoenzymes and aldehyde dehydrogenase (ALDH) in the wall of abdominal aortic aneurysms (2009), Exp. Mol. Pathol., 87, 59-62.
[Pennacchio 2009] Pennacchio, A.; Esposito, L.; Zagari, A.; Rossi, M.; Raia, C.A. Role of Tryptophan 95 in substrate specificity and structural stability of Sulfolobus solfataricus alcohol dehydrogenase (2009), Extremophiles, 13, 751-761.
[Carvalho 2009] Carvalho, E.; Solferini, V.; Matioli, S. Alcohol dehydrogenase activities and ethanol tolerance in Anastrepha (Diptera, Tephritidae) fruit-fly species and their hybrids (2009), Genet. Mol. Biol., 32, 177-185.
[Devi 2009] Devi, P.G.; Chakraborty, P.K.; Dasgupta, D. Inhibition of a Zn(II)-containing enzyme, alcohol dehydrogenase, by anticancer antibiotics, mithramycin and chromomycin A3 (2009), J. Biol. Inorg. Chem., 14, 347-359.
[Palma-Gutierrez 2008] Palma-Gutierrez, H.; Rodriguez-Zavala, J.; Jasso-Chavez, R.; Moreno-Sanchez, R.; Saavedra, E. Gene cloning and biochemical characterization of an alcohol dehydrogenase from Euglena gracilis (2008), J. Eukaryot. Microbiol., 55, 554-561.
[Haseba 2008] Haseba, T.; Sugimoto, J.; Sato, S.; Abe, Y.; Ohno, Y. Phytophenols in whisky lower blood acetaldehyde level by depressing alcohol metabolism through inhibition of alcohol dehydrogenase 1 (class I) in mice (2008), Metab. Clin. Exp., 57, 1753-1759.
[Kollock 2008] Kollock, R.; Frank, H.; Seidel, A.; Meinl, W.; Glatt, H. Oxidation of alcohols and reduction of aldehydes derived from methyl- and dimethylpyrenes by cDNA-expressed human alcohol dehydrogenases (2008), Toxicology, 245, 65-75.
[Esposito 1998] Esposito, L.; Sica, F.; Sorrentino, G.; Berisio, R.; Carotenuto, L.; Giordano, A.; Raia, C.A.; Rossi, M.; Lamzin, V.S.; Wilson, K.S.; Zagari, A. Protein crystal growth in the advanced protein crystallization facility on the LMS mission: a comparison of Sulfolobus solfataricus alcohol dehydrogenase crystals grown on the ground and in microgravity (1998), Acta Crystallogr. Sect. D, 54, 386-390.
[Yanai 2009] Yanai, H.; Doi, K.; Ohshima, T. Sulfolobus tokodaii ST0053 produces a novel thermostable, NAD-dependent medium-chain alcohol dehydrogenase (2009), Appl. Environ. Microbiol., 75, 1758-1763.
[Giordano 2003] Giordano, A.; Raia, C.A. Steady-state fluorescence properties of S. solfataricus alcohol dehydrogenase and its selenomethionyl derivative (2003), J. Fluoresc., 13, 17-24.
[Giordano 2004] Giordano, A.; Russo, C.; Raia, C.A.; Kuznetsova, I.M.; Stepanenko, O.V.; Turoverov, K.K. Highly UV-absorbing complex in selenomethionine-substituted alcohol dehydrogenase from Sulfolobus solfataricus (2004), J. Proteome Res., 3, 613-620.
[Elleuche 2013] Elleuche, S.; Fodor, K.; Klippel, B.; von der Heyde, A.; Wilmanns, M.; Antranikian, G. Structural and biochemical characterisation of a NAD+-dependent alcohol dehydrogenase from Oenococcus oeni as a new model molecule for industrial biotechnology applications (2013), Appl. Microbiol. Biotechnol., 97, 8963-8975.
[Muralidharan 1986] Muralidharan, F.N.; Muralidharan, V.B. Characterization of phytol-phytanate conversion activity in rat liver (1986), Biochim. Biophys. Acta, 883, 54-62.
[Kawano 2011] Kawano, S.; Yano, M.; Hasegawa, J.; Yasohara, Y. Purification and characterization of an NADH-dependent alcohol dehydrogenase from Candida maris for the synthesis of optically active 1-(pyridyl)ethanol derivatives (2011), Biosci. Biotechnol. Biochem., 75, 1055-1060.
[Zhou 2013] Zhou, S.; Zhang, S.C.; Lai, D.Y.; Zhang, S.L.; Chen, Z.M. Biocatalytic characterization of a short-chain alcohol dehydrogenase with broad substrate specificity from thermophilic Carboxydothermus hydrogenoformans (2013), Biotechnol. Lett., 35, 359-365.
[Cederlund 2011] Cederlund, E.; Hedlund, J.; Hjelmqvist, L.; Jonsson, A.; Shafqat, J.; Norin, A.; Keung, W.M.; Persson, B.; Joernvall, H. Characterization of new medium-chain alcohol dehydrogenases adds resolution to duplications of the class I/III and the sub-class I genes (2011), Chem. Biol. Interact., 191, 8-13.
[Ostberg 2013] Ostberg, L.J.; Stroemberg, P.; Hedberg, J.J.; Persson, B.; Hoeoeg, J.O. Analysis of mammalian alcohol dehydrogenase 5 (ADH5): Characterisation of rat ADH5 with comparisons to the corresponding human variant (2013), Chem. Biol. Interact., 202, 97-103.
[Orywal 2011] Orywal, K.; Jelski, W.; Zdrodowski, M.; Szmitkowski, M. The activity of class I, II, III and IV alcohol dehydrogenase isoenzymes and aldehyde dehydrogenase in cervical cancer (2011), Clin. Biochem., 44, 1231-1234.
[Wang 2011] Wang, N.; Shi, H.; Yao, Q.; Zhou, Y.; Kang, L.; Chen, H.; Chen, K. Cloning, expression and characterization of alcohol dehydrogenases in the silkworm Bombyx mori (2011), Genet. Mol. Biol., 34, 240-243.
[Giersberg 2012] Giersberg, M.; Degelmann, A.; Bode, R.; Piontek, M.; Kunze, G. Production of a thermostable alcohol dehydrogenase from Rhodococcus ruber in three different yeast species using the Xplor2 transformation/expression platform (2012), J. Ind. Microbiol. Biotechnol., 39, 1385-1396.
[Pennacchio 2013b] Pennacchio, A.; Rossi, M.; Raia, C.A. Synthesis of cinnamyl alcohol from cinnamaldehyde with Bacillus stearothermophilus alcohol dehydrogenase as the isolated enzyme and in recombinant E. coli cells (2013), Appl. Biochem. Biotechnol., 170, 1482-1490.
[Friest 2010] Friest, J.A.; Maezato, Y.; Broussy, S.; Blum, P.; Berkowitz, D.B. Use of a robust dehydrogenase from an archael hyperthermophile in asymmetric catalysis-dynamic reductive kinetic resolution entry into (S)-profens (2010), J. Am. Chem. Soc., 132, 5930-5931.
[Guy 2003b] Guy, J.E.; Isupov, M.N.; Littlechild, J.A. Crystallization and preliminary X-ray diffraction studies of a novel alcohol dehydrogenase from the hyperthermophilic archaeon Aeropyrum pernix (2003), Acta Crystallogr. Sect. D, 59, 174-176.
[Timpson 2012] Timpson, L.M.; Liliensiek, A.K.; Alsafadi, D.; Cassidy, J.; Sharkeym M.A.; Liddell, S.; Allers, T.; Paradisi, F. A comparison of two novel alcohol dehydrogenase enzymes (ADH1 and ADH2) from the extreme halophile Haloferax volcanii (2012), Appl. Microbiol. Biotechnol., 97, 195-203.
[Hirakawa 2005] Hirakawa, H.; Kamiya, N.; Kawarabayashi, Y.; Nagamune, T. Log P effect of organic solvents on a thermophilic alcohol dehydrogenase (2005), Biochim. Biophys. Acta, 1748, 94-99.
[Hirakawa 2004] Hirakawa, H.; Kamiya, N.; Kawarabayashi, Y.; Nagamune, T. Properties of an alcohol dehydrogenase from the hyperthermophilic archaeon Aeropyrum pernix K1 (2004), J. Biosci. Bioeng., 97, 202-206.
[Alsafadi 2014] Alsafadi, D.; Paradisi, F. Covalent immobilization of alcohol dehydrogenase (ADH2) from Haloferax volcanii: how to maximize activity and optimize performance of halophilic enzymes (2014), Mol. Biotechnol., 56, 240-247.
[Extance 2013] Extance, J.; Crennell, S.J.; Eley, K.; Cripps, R.; Hough, D.W.; Danson, M.J. Structure of a bifunctional alcohol dehydrogenase involved in bioethanol generation in Geobacillus thermoglucosidasius (2013), Acta Crystallogr. Sect. D, 69, 2104-2115.
[Blombach 2011] Blombach, B.; Riester, T.; Wieschalka, S.; Ziert, C.; Youn, J.; Wendisch, V.; Eikmanns, B. Corynebacterium glutamicum tailored for efficient isobutanol production (2011), Appl. Environ. Microbiol., 77, 3300-3310.
[De Bolle 1997] De Bolle, X.; Vinals, C.; Fastrez, J.; Feytmans, E. Bivalent cations stabilize yeast alcohol dehydrogenase I (1997), Biochem. J., 323, 409-413.
[Baek 2015] Baek, A.H.; Jeon, E.Y.; Lee, S.M.; Park, J.B. Expression levels of chaperones influence biotransformation activity of recombinant Escherichia coli expressing Micrococcus luteus alcohol dehydrogenase and Pseudomonas putida Baeyer-Villiger monooxygenase (2015), Biotechnol. Bioeng., 112, 889-895.
[Grimaldi 2016] Grimaldi, J.; Collins, C.H.; Belfort, G. Towards cell-free isobutanol production: development of a novel immobilized enzyme system (2016), Biotechnol. Prog., 32, 66-73.
[Liang 2014] Liang, J.J.; Zhang, M.L.; Ding, M.; Mai, Z.M.; Wu, S.X.; Du, Y.; Feng, J.X. Alcohol dehydrogenases from Kluyveromyces marxianus: heterologous expression in Escherichia coli and biochemical characterization (2014), BMC Biotechnol., 14, 45.
[Kontani 2014] Kontani, A.; Masuda, M.; Matsumura, H.; Nakamura, N.; Yohda, M.; Ohno, H. A bioanode using thermostable alcohol dehydrogenase for an ethanol biofuel cell operating at high temperatures (2014), Electroanalysis, 26, 682-686.
[Willies 2010] Willies, S.; Isupov, M.; Littlechild, J. Thermophilic enzymes and their applications in biocatalysis: a robust aldo-keto reductase (2010), Environ. Technol., 31, 1159-1167.
[Nagel 2013] Nagel, Z.D.; Cun, S.; Klinman, J.P. Identification of a long-range protein network that modulates active site dynamics in extremophilic alcohol dehydrogenases (2013), J. Biol. Chem., 288, 14087-14097.
[Kondo 2012] Kondo, T.; Tezuka, H.; Ishii, J.; Matsuda, F.; Ogino, C.; Kondo, A. Genetic engineering to enhance the Ehrlich pathway and alter carbon flux for increased isobutanol production from glucose by Saccharomyces cerevisiae (2012), J. Biotechnol., 159, 32-37.
[Xiao 2016] Xiao, S.; Xu, J.; Chen, X.; Li, X.; Zhang, Y.; Yuan, Z. 3-Methyl-1-butanol biosynthesis in an engineered Corynebacterium glutamicum (2016), Mol. Biotechnol., 58, 311-318.
[Pennacchio 2010b] Pennacchio, A.; Giordano, A.; Esposito, L.; Langella, E.; Rossi, M.; Raia, C.A. Insight into the stereospecificity of short-chain thermus thermophilus alcohol dehydrogenase showing pro-S hydride transfer and prelog enantioselectivity (2010), Protein Pept. Lett., 17, 437-443.
[Kaya 2013] Kaya, N.; Aktas Uygun, D.; Akgoel, S.; Denizli, A. Purification of alcohol dehydrogenase from Saccharomyces cerevisiae using magnetic dye-ligand affinity nanostructures (2013), Appl. Biochem. Biotechnol., 169, 2153-2164.
[Chi 2016] Chi, Y.C.; Lee, S.L.; Lai, C.L.; Lee, Y.P.; Lee, S.P.; Chiang, C.P.; Yin, S.J. Ethanol oxidation and the inhibition by drugs in human liver, stomach and small intestine: Quantitative assessment with numerical organ modeling of alcohol dehydrogenase isozymes (2016), Chem. Biol. Interact., 258, 134-141.
[Spickermann 2014] Spickermann, D.; Hausmann, S.; Degering, C.; Schwaneberg, U.; Leggewie, C. Engineering of highly selective variants of Parvibaculum lavamentivorans alcohol dehydrogenase (2014), ChemBioChem, 15, 2050-2052.
[Malver 2014] Malver, O.; Sebastian, M.J.; Oppenheimer, N.J. Alteration in substrate specificity of horse liver alcohol dehydrogenase by an acyclic nicotinamide analog of NAD(+) (2014), DNA Repair, 23, 95-100.
[Kasprzak 2016] Kasprzak, J.; Rauter, M.; Riechen, J.; Worch, S.; Baronian, K.; Bode, R.; Schauer, F.; Kunze, G. Characterization of an Arxula adeninivorans alcohol dehydrogenase involved in the metabolism of ethanol and 1-butanol (2016), FEMS Yeast Res., 16, pii: fow018.
[Moosavi-Movahedi 2013] Moosavi-Movahedi, F.; Saboury, A.A.; Alijanvand, H.H.; Bohlooli, M.; Salami, M.; Moosavi-Movahedi, A.A. Thermal inactivation and conformational lock studies on horse liver alcohol dehydrogenase: structural mechanism (2013), Int. J. Biol. Macromol., 58, 66-72.
[Jadhav 2015] Jadhav, S.B.; Bankar, S.B.; Granstroem, T.; Ojamo, H.; Singhal, R.S.; Survase, S.A. Interaction of carbohydrates with alcohol dehydrogenase: Effect on enzyme activity (2015), J. Biosci. Bioeng., 120, 252-256.
[Tsuji 2016a] Tsuji, K.; Yoon, K.S.; Ogo, S. Biochemical characterization of a bifunctional acetaldehyde-alcohol dehydrogenase purified from a facultative anaerobic bacterium Citrobacter sp. S-77 (2016), J. Biosci. Bioeng., 121, 253-258.
[Laadan 2014] Laadan, B.; Wallace-Salinas, V.; Carlsson, A.J.; Almeida, J.R.; Radstroem, P.; Gorwa-Grauslund, M.F. Furaldehyde substrate specificity and kinetics of Saccharomyces cerevisiae alcohol dehydrogenase 1 variants (2014), Microb. Cell Fact., 13, 112.
[Cheng 2013] Cheng, F.; Hu, T.; An, Y.; Huang, J.; Xu, Y. Purification and enzymatic characterization of alcohol dehydrogenase from Arabidopsis thaliana (2013), Protein Expr. Purif., 90, 74-77.
[Wang 2017] Wang, H.; Xiao, D.; Zhou, C.; Wang, L.; Wu, L.; Lu, Y.; Xiang, Q.; Zhao, K.; Li, X.; Ma, M. YLL056C from Saccharomyces cerevisiae encodes a novel protein with aldehyde reductase activity (2017), Appl. Microbiol. Biotechnol., 101, 4507-4520.
[Kwak 2014] Kwak, M.K.; Ku, M.; Kang, S.O. NAD+-linked alcohol dehydrogenase 1 regulates methylglyoxal concentration in Candida albicans (2014), FEBS Lett., 588, 1144-1153 .
[Tsuji 2016b] Tsuji, K.; Yoon, K.S.; Ogo, S. Biochemical characterization of a bifunctional acetaldehyde-alcohol dehydrogenase purified from a facultative anaerobic bacterium Citrobacter sp. S-77 (2016), J. Biosci. Bioeng., 121, 253-258 .
[Abdallah 2018] Abdallah, W.; Solanki, K.; Banta, S. Insertion of a calcium-responsive beta-roll domain into a thermostable alcohol dehydrogenase enables tunable control over cofactor selectivity (2018), ACS Catal., 8, 1602-1613 .
[Campbell 2010] Campbell, E.; Wheeldon, I.; Banta, S. Broadening the cofactor specificity of a thermostable alcohol dehydrogenase using rational protein design introduces novel kinetic transient behavior (2010), Biotechnol. Bioeng., 107, 763-774 .
[Zhu 2009] Zhu, D.; Hyatt, B.; Hua, L. Enzymatic hydrogen transfer reduction of alpha-chloro aromatic ketones catalyzed by a hyperthermophilic alcohol dehydrogenase (2009), J. Mol. Catal. B, 56, 272-276 .
[Beer 2018] Beer, B.; Pick, A.; Doering, M.; Lommes, P.; Sieber, V. Substrate scope of a dehydrogenase from Sphingomonas species A1 and its potential application in the synthesis of rare sugars and sugar derivatives (2018), Microb. Biotechnol., 11, 747-758 .
[Solanki 2017] Solanki, K.; Abdallah, W.; Banta, S. Engineering the cofactor specificity of an alcohol dehydrogenase via single mutations or insertions distal to the 2'-phosphate group of NADP(H) (2017), Protein Eng. Des. Sel., 30, 373-380 .
[Aquino Neto 2011] Aquino Neto, S.; Forti, J.; Zucolotto, V.; Ciancaglini, P.; de Andrade, A. Development of nanostructured bioanodes containing dendrimers and dehydrogenases enzymes for application in ethanol biofuel cells (2011), Biosens. Bioelectron., 26, 2922-2926 .
[Patil 2017] Patil, Y.; Junghare, M.; Müller, N. Fermentation of glycerol by Anaerobium acetethylicum and its potential use in biofuel production (2017), Microb. Biotechnol., 10, 203-217 .
[Enugala 2020] Enugala, T.; Morato, M.; Kamerlin, S.; Widersten, M. The role of substrate-coenzyme crosstalk in determining turnover rates in Rhodococcus ruber alcohol dehydrogenase (2020), ACS Catal., 10, 9115-9128 .
[Kamenskikh 2018] Kamenskikh, K.; Vekshin, N. Reactions of NADH oxidation by tetrazolium and ubiquinone catalyzed by yeast alcohol dehydrogenase (2018), Appl. Biochem. Microbiol., 54, 316-319 .
[Guntupalli 2021] Guntupalli, S.R.; Li, Z.; Chang, L.; Plapp, B.V.; Subramanian, R. Cryo-electron microscopy structures of yeast alcohol dehydrogenase (2021), Biochemistry, 60, 663-677 .
[Dumont 2018] Dumont, S.; Bykova, N.V.; Khaou, A.; Besserour, Y.; Dorval, M.; Rivoal, J. Arabidopsis thaliana alcohol dehydrogenase is differently affected by several redox modifications (2018), PLoS ONE, 13, e0204530 .
[Shah 2018] Shah, S.; Agera, R.; Sharma, P.; Sunder, A.; Bajwa, H.; James, H.; Gaikaiwari, R.; Wangikar, P. Development of biotransformation process for asymmetric reduction with novel anti-Prelog NADH-dependent alcohol dehydrogenases (2018), Process Biochem., 70, 71-78 .
[Ashraf 2017b] Ashraf, R.; Rashid, N.; Basheer, S.; Aziz, I.; Akhtar, M. Glutathione-dependent formaldehyde dehydrogenase homolog from Bacillus subtilis strain R5 is a propanol-preferring alcohol dehydrogenase (2017), Biochemistry, 82, 13-23 .
[Liu 2009] Liu, X.; Dong, Y.; Zhang, J.; Zhang, A.; Wang, L.; Feng, L. Two novel metal-independent long-chain alkyl alcohol dehydrogenases from Geobacillus thermodenitrificans NG80-2 (2009), Microbiology, 155, 2078-2085 .